Pathway figure: Crosstalk between the Androgen Receptor and Beta-Catenin in Castrate Resistant Prostate Cancer
Paper: Crosstalk between the Androgen Receptor and β-Catenin in Castrate Resistant Prostate Cancer. Gang Wang, et al. Cancer Res. ;68(23):9918-9927. PMC2654418, F6
Possible Homo sapiens genes, matched automatically to the figure's text: GSK3B, YES1, LYN, CTNNB1, AR, CTNNBIP1, LEF1, TCF4, TCF3, MYC

Caption: The schematic shows differentially expression of members of the Wnt pathway in castrate resistant prostate cancer and the impact on AR transcriptional activity. See the text for a description.
